Organism: Blochmanniella floridana

Member: Bifunctional protein GlmU, gene glmU (Bfl010), UniProt Q7VQV4, EC 2.7.7.23, 2.3.1.157
  alpha-D-glucosamine 1-phosphate + acetyl-CoA = N-acetyl-alpha-D-glucosamine 1-phosphate + CoA + H(+) [RHEA:13725]
  N-acetyl-alpha-D-glucosamine 1-phosphate + UTP + H(+) = UDP-N-acetyl-alpha-D-glucosamine + diphosphate [RHEA:13509]
  Cofactors: Mg(2+)
  Location: Cytoplasm
  Function: Catalyzes the last two sequential reactions in the de novo biosynthetic pathway for UDP-N-acetylglucosamine (UDP-GlcNAc). The C-terminal domain catalyzes the transfer of acetyl group from acetyl coenzyme A to glucosamine-1-phosphate (GlcN-1-P) to produce N-acetylglucosamine-1-phosphate (GlcNAc-1-P), which is converted into UDP-GlcNAc by the transfer of uridine 5-monophosphate (from uridine 5-triphosphate), a reaction catalyzed by the N-terminal domain.
  Evidence for the pathway: by sequence model

Pathway: LPS lipid A biosynthesis (bacterial outer membrane biogenesis) in Blochmanniella floridana.
